Nigakilactone H
KEGG compound C17032

Properties
  Formula: C22H32O8
  Exact mass: 424.2097
  Mol weight: 424.48

Classification
  Phytochemical compounds > Terpenoids > Triterpenoids (C30) > Dammarenes

Cross-references
  CAS: 30248-06-7
  PubChem: 96023511
  ChEBI: 80874
  J-GLOBAL: J34.253J
